ModelSEED biochemistry: reactions without an EC number (Primary Database) (part 49 of 108)

21104 reactions.

H2O + C26-CoA <=> CoA + Carboxylic acid
  16781, rxn49093; Rhea 16781, 16782, 16783, 16784, 67072, 67073
S-Adenosyl-L-methionine + an adenosine in tRNA <=> S-Adenosyl-homocysteine + H+ + an N(6)-methyladenosine in tRNA
  16785, rxn49094; Rhea 16785, 16786, 16787, 16788; not balanced as written (CPDFORMERROR)
O2 + (S)-2-Hydroxyacid <=> H2O2 + H+ + a 2-oxocarboxylate
  16789, rxn49095; Rhea 16789, 16790, 16791, 16792
3-phosphoadenylylsulfate + L-tyrosyl-[protein] <=> Adenosine 3-5-bisphosphate + H+ + O-sulfo-L-tyrosine-[protein]
  16801, rxn49096; Rhea 16801, 16802, 16803, 16804; not balanced as written (CPDFORMERROR)
H2O + O2 + an_aldehyde <=> H2O2 + a carboxylate
  16829, rxn49097; Rhea 16829, 16830, 16831, 16832
H2O + 5'-Acylphosphoadenosine <=> AMP + H+ + a carboxylate
  16837, rxn49098; Rhea 16837, 16838, 16839, 16840
N(6)-(1,2-dicarboxyethyl)-AMP <=> AMP + Fumarate
  16853, rxn49099; dG'0 3.0 +/- 0.2 kcal/mol (openTECR); Rhea 16853, 16854, 16855, 16856
S-Adenosyl-L-methionine + a 2'-deoxycytidine in DNA <=> S-Adenosyl-homocysteine + H+ + an N(4)-methyl-2'-deoxycytidine in DNA
  16857, rxn49100; Rhea 16857, 16858, 16859, 16860; not balanced as written (CPDFORMERROR)
NADH + H+ + 5-10-Methylenetetrahydrofolate + uridine(54) in tRNA <=> NAD + Tetrahydrofolate + 5-methyluridine(54) in tRNA
  16873, rxn49101; Rhea 16873, 16874, 16875, 16876; not balanced as written (CPDFORMERROR)
HCN + H2S2O3 => H+ + Sulfite + isothiocyanate
  16881, rxn49102; Rhea 16881, 16882, 16883, 16884
2 bilirubin-glucuronoside <=> Bilirubin + bilirubin-bisglucuronoside
  16885, rxn49103; dG'0 -0.0 +/- 0.0 kcal/mol (eQuilibrator); Rhea 16885, 16886, 16887, 16888
3-Beta-Hydroxysterols + a triacylglycerol <=> 3-Beta-Hydroxysterol-Esters + Diacylglycerides
  16897, rxn49104; Rhea 16897, 16898, 16899, 16900; not balanced as written (MI:C:-2/H:-1/O:-2/R:1)
H2O + 1-Alkenylglycerophosphoethanolamine <=> Glycerophosphoethanolamine + a 2,3-saturated aldehyde
  16905, rxn49105; Rhea 16905, 16906, 16907, 16908
H2O + Glycine + 2 Fe(III)-[cytochrome c] <=> NH3 + Glyoxalate + 2 H+ + 2 Fe(II)-[cytochrome c]
  16909, rxn49106; Rhea 16909, 16910, 16911, 16912; not balanced as written (CPDFORMERROR)
L-Serine + a CDP-1,2-diacyl-sn-glycerol <=> CMP + H+ + L-1-PHOSPHATIDYL-SERINE
  16913, rxn49107; Rhea 16913, 16914, 16915, 16916
UDP-N-acetylglucosamine + N(4)-{beta-D-GlcNAc-(1->2)-[beta-D-GlcNAc-(1->4)]-alpha-D-Man-(1->3)-[beta-D-GlcNAc-(1->2)-alpha-D-Man-(1->6)]-beta-D-Man-(1->4)-beta-D-GlcNAcl-(1->4)-beta-D-GlcNAc}-L-asparaginyl-[protein] <=> UDP + H+ + N(4)-{beta-D-GlcNAc-(1->2)-[beta-D-GlcNAc-(1->4)]-alpha-D-Man-(1->3)-[beta-D-GlcNAc-(1->2)-[beta-D-GlcNAc-(1->6)]-alpha-D-Man-(1->6)]-beta-D-Man-(1->4)-beta-D-GlcNAcl-(1->4)-beta-D-GlcNAc}-L-asparaginyl-[protein]
  16921, rxn49108; Rhea 16921, 16922, 16923, 16924; not balanced as written (CPDFORMERROR)
ATP + 1-Alkyl-sn-glycerol <=> ADP + H+ + 1-O-alkyl-sn-glycero-3-phosphate
  16937, rxn49109; Rhea 16937, 16938, 16939, 16940
Tetrahydrofolate + (R)-N(6)-(S(8)-aminomethyldihydrolipoyl)-L-lysyl-[protein] <=> NH3 + 5-10-Methylenetetrahydrofolate + (R)-N(6)-dihydrolipoyl-L-lysyl-[protein]
  16945, rxn49110; Rhea 16945, 16946, 16947, 16948; not balanced as written (CPDFORMERROR)
O2 + 2 H+ + 2-Pyridone + Donor-H2 <=> H2O + 2,5-Dihydroxypyridine + Sulfur-Acceptors
  16973, rxn49111; Rhea 16973, 16974, 16975, 16976; not balanced as written (CI:-2)
3 H2O + S-disulfanyl-L-cysteinyl-[SoxY protein] + 6 Fe(III)-[cytochrome c] <=> 7 H+ + 6 Fe(II)-[cytochrome c] + S-sulfosulfanyl-L-cysteinyl-[SoxY protein]
  16993, rxn49112; Rhea 16993, 16994, 16995, 16996; not balanced as written (CPDFORMERROR)
Acetyl-CoA + (R)-N(6)-dihydrolipoyl-L-lysyl-[protein] <=> CoA + (R)-N(6)-(S(8)-acetyldihydrolipoyl)-L-lysyl-[protein]
  17017, rxn49113; Rhea 17017, 17018, 17019, 17020; not balanced as written (CPDFORMERROR)
Galbeta1->3acyl1Gro + Long-Chain-Acyl-ACPs <=> ACP + a 1,2-diacyl-3-O-(beta-D-galactosyl)-sn-glycerol
  17057, rxn49114; Rhea 17057, 17058, 17059, 17060; not balanced as written (MI:C:-15/H:-28/N:-1/O:-1/R:-1|CI:-2)
4-Pyridoxate + Sulfur-Acceptors <=> 2 H+ + 5-Formyl-3-hydroxy-2-methylpyridine-4-carboxylate + Donor-H2
  17085, rxn49115; Rhea 17085, 17086, 17087, 17088; not balanced as written (CI:2)
L-1-phosphatidyl-inositols <=> D-myo-Inositol 1,2-cyclic phosphate + a 1,2-diacyl-sn-glycerol
  17093, rxn49116; Rhea 17093, 17094, 17095, 17096
O2 + Gynesine + FMNH2 => FMN + (Z)-2-((N-methylformamido)methylene)-5-hydroxybutanolactone
  17109, rxn49117; Rhea 17109, 17110, 17111, 17112
H2O + N-(4-carboxy-4-oxobutanoyl)-L-ethylglycylglycine <=> 2-Oxoglutarate + N-(2-aminobutanoyl)glycine
  17125, rxn49118; dG'0 -1.4 +/- 0.7 kcal/mol (eQuilibrator); Rhea 17125, 17126, 17127, 17128
ATP + L-seryl-[tyrosine-3-monooxygenase] <=> ADP + H+ + O-phospho-L-seryl-[tyrosine-3-monooxygenase]
  17133, rxn49119; Rhea 17133, 17134, 17135, 17136; not balanced as written (CPDFORMERROR)
O2 + RH + reduced [NADPH--hemoprotein reductase] <=> H2O + Alcohol + H+ + oxidized [NADPH--hemoprotein reductase]
  17149, rxn49120; Rhea 17149, 17150, 17151, 17152; not balanced as written (CPDFORMERROR)
CDP-D-glucose => H2O + CDP-4-dehydro-6-deoxy-D-glucose
  17153, rxn49121; dG'0 -13.3 +/- 0.5 kcal/mol (eQuilibrator); Rhea 17153, 17154, 17155, 17156
H2O + 2-hydroxy-6-oxo-6-phenyl-2,4-hexadienoate => H+ + Benzoate + Oxopent-4-enoate
  17161, rxn49122; dG'0 -12.3 +/- 0.6 kcal/mol (eQuilibrator); Rhea 17161, 17162, 17163, 17164
H+ + D-Galactose 1-phosphate + TTP <=> PPi + dTDP-D-galactose
  17165, rxn49123; dG'0 0.2 +/- 0.0 kcal/mol (openTECR); Rhea 17165, 17166, 17167, 17168
O2 + FMNH2 + RCHO <=> H2O + Carboxylic acid + FMN + 2 H+ + Sulfur-Acceptors
  17181, rxn49124; Rhea 17181, 17182, 17183, 17184; not balanced as written (MI:H:2/R:1|CI:2)
1,4,5,6-Tetrahydro-6-oxonicotinate + oxidized 2[4Fe-4S]-[ferredoxin] <=> 2 H+ + 6-Hydroxynicotinate + reduced 2[4Fe-4S]-[ferredoxin]
  17225, rxn49125; Rhea 17225, 17226, 17227, 17228; not balanced as written (CPDFORMERROR)
O2 + Vinorine + reduced [NADPH--hemoprotein reductase] <=> H2O + H+ + Vomilenine + oxidized [NADPH--hemoprotein reductase]
  17257, rxn49126; Rhea 17257, 17258, 17259, 17260; not balanced as written (CPDFORMERROR)
S-Adenosyl-L-methionine + macrocin <=> S-Adenosyl-homocysteine + H+ + Tylosin
  17269, rxn49127; Rhea 17269, 17270, 17271, 17272
UDP-glucose + a 1,2-diacyl-sn-glycerol <=> UDP + H+ + Glcbeta1->3acyl2Gro
  17285, rxn49128; Rhea 17285, 17286, 17287, 17288
CoA + 2-Oxoglutarate + 2 oxidized [2Fe-2S]-[ferredoxin] <=> CO2 + H+ + Succinyl-CoA + 2 reduced [2Fe-2S]-[ferredoxin]
  17297, rxn49129; Rhea 17297, 17298, 17299, 17300; not balanced as written (CPDFORMERROR)
ATP + L-seryl-[3-methyl-2-oxobutanoate dehydrogenase] <=> ADP + H+ + O-phospho-L-seryl-[3-methyl-2-oxobutanoate dehydrogenase]
  17301, rxn49130; Rhea 17301, 17302, 17303, 17304; not balanced as written (CPDFORMERROR)
2 H+ + Phytyl diphosphate + chlorophyllide a <=> PPi + Chlorophyll a
  17317, rxn49131; Rhea 17317, 17318, 17319, 17320
NAD + (1R,2S,4R)-borneol <=> NADH + H+ + D-Camphor
  17329, rxn49132; dG'0 2.2 +/- 0.4 kcal/mol (eQuilibrator); Rhea 17329, 17330, 17331, 17332
O-Acetyl-L-serine + zeatin <=> Acetate + H+ + Lupinate
  17333, rxn49133; Rhea 17333, 17334, 17335, 17336
H2O + glycyrrhizin <=> Enoxolone + 1,2-beta-D-Glucuronosyl-D-glucuronate
  17369, rxn49134; dG'0 -2.3 +/- 0.5 kcal/mol (eQuilibrator); Rhea 17369, 17370, 17371, 17372
Dolichyl beta-D-mannosyl phosphate + L-seryl-[protein] <=> H+ + Dolichyl phosphate + 3-O-(alpha-D-mannosyl)-L-seryl-[protein]
  17377, rxn49135; Rhea 17377, 17378, 17379, 17380; not balanced as written (CPDFORMERROR)
NADP + a (3R)-hydroxyacyl-[ACP] <=> NADPH + H+ + 3-Oxoacyl-[acyl-carrier protein]
  17397, rxn49136; Rhea 17397, 17398, 17399, 17400; not balanced as written (CPDFORMERROR)
UDP-N-acetylglucosamine + beta-D-Galactosyl-1,4-N-acetyl-D-glucosaminyl-glycoprotein <=> UDP + H+ + N-Acetyl-beta-D-glucosaminyl-1,6-beta-D-galactosyl-1,4-N-acetyl-D- glucosaminyl-R
  17413, rxn49137; Rhea 17413, 17414, 17415, 17416
Choline + Sulfur-Acceptors <=> 2 H+ + Betaine aldehyde + Donor-H2
  17433, rxn49138; Rhea 17433, 17434, 17435, 17436; not balanced as written (CI:2)
H2 + 2 oxidized [2Fe-2S]-[ferredoxin] <=> 2 H+ + 2 reduced [2Fe-2S]-[ferredoxin]
  17445, rxn49139; Rhea 17445, 17446, 17447, 17448; not balanced as written (CPDFORMERROR)
Geranyldiphosphate + Flaviolin <=> PPi + 3-linalylflaviolin
  17449, rxn49140; Rhea 17449, 17450, 17451, 17452
L-Cysteine + [sulfur-carrier protein]-L-cysteine <=> L-Alanine + [sulfur-carrier protein]-S-sulfanyl-L-cysteine
  17457, rxn49141; Rhea 17457, 17458, 17459, 17460; not balanced as written (CPDFORMERROR)
a 1,2-diacyl-sn-glycero-3-phosphocholine + all-trans-retinol--[retinol-binding protein] <=> Retinyl ester + a 2-acyl-sn-glycero-3-phosphocholine + apo--[retinol-binding protein]
  17469, rxn49142; Rhea 17469, 17470, 17471, 17472; not balanced as written (CPDFORMERROR)
2 S-Adenosyl-L-methionine + precorrin-6B <=> CO2 + 2 S-Adenosyl-homocysteine + 2 H+ + Precorrin 8
  17477, rxn49143; Rhea 17477, 17478, 17479, 17480
Glycerol + Sulfur-Acceptors <=> 2 H+ + Glycerone + Donor-H2
  17493, rxn49144; Rhea 17493, 17494, 17495, 17496; not balanced as written (CI:2)
H2O + Polyneuridine aldehyde <=> CO2 + Methanol + Vellosimine
  17501, rxn49145; Rhea 17501, 17502, 17503, 17504
H2O + H+ + N-(Long-chain-acyl)ethanolamine <=> Carboxylic acid + Aminoethanol
  17505, rxn49146; Rhea 17505, 17506, 17507, 17508, 39995, 39996
H2O + H+ + N-Acyl-D-glutamate <=> L-Glutamate + Carboxylic acid
  17517, rxn49147; Rhea 17517, 17518, 17519, 17520
2-Oxoglutarate + L-Amino acid <=> L-Glutamate + 2-Oxo acid
  17533, rxn49148; Rhea 17533, 17534, 17535, 17536
ATP + Protein dithiol + [peroxiredoxin]-S-hydroxy-S-oxy-L-cysteine <=> ADP + Phosphate + H+ + Protein disulfide + [peroxiredoxin]-S-hydroxy-L-cysteine
  17545, rxn49149; Rhea 17545, 17546, 17547, 17548; not balanced as written (CPDFORMERROR)
S-Adenosyl-L-methionine + 1-acyl-2-(9Z)-enoyl-sn-glycero-3-phospholipid <=> S-Adenosyl-homocysteine + H+ + Phospholipid methylene fatty acid
  17549, rxn49150; Rhea 17549, 17550, 17551, 17552
S-Adenosyl-L-methionine + Demethylmacrocin <=> S-Adenosyl-homocysteine + H+ + macrocin
  17573, rxn49151; Rhea 17573, 17574, 17575, 17576
H2O + 2 H+ + an N-carbamoyl-L-alpha-amino acid <=> CO2 + NH3 + L-Amino acid
  17581, rxn49152; Rhea 17581, 17582, 17583, 17584
D-Mannitol + 2 Fe(III)-[cytochrome c] <=> 2 H+ + D-Fructose + 2 Fe(II)-[cytochrome c]
  17597, rxn49153; Rhea 17597, 17598, 17599, 17600; not balanced as written (CPDFORMERROR)
ATP + L-Tyrosine + C-terminal L-alpha-aminoacyl-L-glutamyl-L-glutamyl-[tubulin] <=> ADP + Phosphate + H+ + C-terminal L-alpha-aminoacyl-L-glutamyl-L-glutamyl-L-tyrosyl-[tubulin]
  17605, rxn49154; Rhea 17605, 17606, 17607, 17608; not balanced as written (CPDFORMERROR)
S-Adenosyl-L-methionine + L-seryl-[sulfatase] <=> L-Methionine + H+ + 5'-Deoxyadenosine + 3-oxo-L-alanyl-[sulfatase]
  17609, rxn49155; Rhea 17609, 17610, 17611, 17612; not balanced as written (CPDFORMERROR)
H2O + N(6)-(5-O-phospho-D-ribulosyl)-L-lysyl-[protein] <=> Phosphate + N(6)-D-ribulosyl-L-lysyl-[protein]
  17645, rxn49156; Rhea 17645, 17646, 17647, 17648; not balanced as written (CPDFORMERROR)
Glycerone-phosphate + an acyl-CoA <=> CoA + Acylglycerone phosphate
  17657, rxn49157; Rhea 17657, 17658, 17659, 17660
Octanoyl-ACP + L-lysyl-[protein] <=> H+ + ACP + N(6)-octanoyl-L-lysyl-[protein]
  17665, rxn49158; Rhea 17665, 17666, 17667, 17668; not balanced as written (CPDFORMERROR)
2 H2O + H+ + 2-(acetamidomethylene)-3-(hydroxymethyl)succinate => CO2 + NH3 + Acetate + 2-(Hydroxymethyl)-4-oxobutanoate
  17677, rxn49159; Rhea 17677, 17678, 17679, 17680
O2 + (R)-Reticuline + reduced [NADPH--hemoprotein reductase] <=> 2 H2O + H+ + Salutaridine + oxidized [NADPH--hemoprotein reductase]
  17713, rxn49160; Rhea 17713, 17714, 17715, 17716; not balanced as written (CPDFORMERROR)
Cholesterol + an acyl-CoA <=> CoA + Cholesterol ester
  17729, rxn49161; Rhea 17729, 17730, 17731, 17732
H2O + Quinoline + Sulfur-Acceptors <=> 2 H+ + 2-Quinolone + Donor-H2
  17749, rxn49162; Rhea 17749, 17750, 17751, 17752; not balanced as written (CI:2)
O2 + 2 H+ + Choline + 2 reduced [2Fe-2S]-[ferredoxin] <=> H2O + Betaine aldehyde hydrate + 2 oxidized [2Fe-2S]-[ferredoxin]
  17769, rxn49163; Rhea 17769, 17770, 17771, 17772; not balanced as written (CPDFORMERROR)
H2O + L-alanyl-tRNA(Thr) <=> L-Alanine + H+ + tRNA(Thr)
  17793, rxn49164; Rhea 17793, 17794, 17795, 17796; not balanced as written (CPDFORMERROR)
S-Adenosyl-L-methionine + Mg-protoporphyrin IX <=> S-Adenosyl-homocysteine + Mg-protoporphyrin IX 13-monomethyl ester
  17809, rxn49165; Rhea 17809, 17810, 17811, 17812
UDP-3-O-(beta-hydroxymyristoyl)-D-glucosamine + (3R)-hydroxytetradecanoyl-[ACP] <=> H+ + UDP-2,3-bis(3-hydroxytetradecanoyl)glucosamine + ACP
  17817, rxn49166; Rhea 17817, 17818, 17819, 17820; not balanced as written (CPDFORMERROR)
UDP-N-acetylglucosamine + trans-4-hydroxy-L-prolyl-[Skp1 protein] <=> UDP + H+ + O-(N-acetyl-alpha-D-glucosaminyl)-trans-4-hydroxy-L-prolyl-[Skp1 protein]
  17841, rxn49167; Rhea 17841, 17842, 17843, 17844; not balanced as written (CPDFORMERROR)
O2 + Taurochenodeoxycholate + reduced [NADPH--hemoprotein reductase] <=> H2O + H+ + Taurohyocholate + oxidized [NADPH--hemoprotein reductase]
  17857, rxn49168; Rhea 17857, 17858, 17859, 17860; not balanced as written (CPDFORMERROR)
S-Adenosyl-L-methionine + a catechol <=> S-Adenosyl-homocysteine + H+ + a guaiacol
  17877, rxn49170; Rhea 17877, 17878, 17879, 17880
H2O + Ethylenzene + Sulfur-Acceptors <=> 2 H+ + (S)-1-Phenylethanol + Donor-H2
  17897, rxn49171; Rhea 17897, 17898, 17899, 17900; not balanced as written (CI:2)
ATP + an N-acylsphing-4-enine <=> ADP + H+ + Ceramide phosphate
  17929, rxn49172; Rhea 17929, 17930, 17931, 17932
S-Adenosyl-L-methionine + a 7-hydroxyisoflavone <=> S-Adenosyl-homocysteine + a 7-methoxyisoflavone
  17933, rxn49173; Rhea 17933, 17934, 17935, 17936
O2 + Limonene + reduced [NADPH--hemoprotein reductase] <=> H2O + H+ + (-)-trans-Carveol + oxidized [NADPH--hemoprotein reductase]
  17945, rxn49174; Rhea 17945, 17946, 17947, 17948; not balanced as written (CPDFORMERROR)
H+ + 2(R)-HPOT => H2O + CO2 + Heptadecatrienal
  17965, rxn49175; Rhea 17965, 17966, 17967, 17968
H2O + 2 NAD + 1-Alcohol <=> 2 NADH + Carboxylic acid + 2 H+
  17977, rxn49176; Rhea 17977, 17978, 17979, 17980
ATP + L-seryl-[protein] <=> ADP + H+ + O-phospho-L-seryl-[protein]
  17989, rxn49177; Rhea 17989, 17990, 17991, 17992; not balanced as written (CPDFORMERROR)
S-Adenosyl-L-methionine + Co-precorrin-2 => S-Adenosyl-homocysteine + H+ + Cobalt-precorrin 3
  17997, rxn49178; Rhea 17997, 17998, 17999, 18000
H2O + L-1-phosphatidyl-inositols <=> Carboxylic acid + 1-Acylglycerophosphoinositol
  18001, rxn49179; Rhea 18001, 18002, 18003, 18004
Glutaryl-CoA + L-lysyl-[protein] <=> CoA + H+ + N(6)-glutaryl-L-lysyl-[protein]
  18009, rxn49180; Rhea 18009, 18010, 18011, 18012; not balanced as written (CPDFORMERROR)
O2 + Benzoate + reduced [NADPH--hemoprotein reductase] <=> H2O + H+ + 4-Hydroxybenzoate + oxidized [NADPH--hemoprotein reductase]
  18033, rxn49181; Rhea 18033, 18034, 18035, 18036; not balanced as written (CPDFORMERROR)
2 H2O + NH3 + 6 oxidized [2Fe-2S]-[ferredoxin] <=> 8 H+ + Nitrite + 6 reduced [2Fe-2S]-[ferredoxin]
  18041, rxn49182; Rhea 18041, 18042, 18043, 18044; not balanced as written (CPDFORMERROR)
O2 + Watasenia luciferin <=> CO2 + Oxidized Watasenia luciferin + Sulfur-Acceptors
  18057, rxn49183; Rhea 18057, 18058, 18059, 18060; not balanced as written (MI:R:1)
H+ + H4MPT + N-formylmethanofuran <=> MFR + N(5)-formyl-5,6,7,8-tetrahydromethanopterin
  18061, rxn49184; Rhea 18061, 18062, 18063, 18064
S-Dihydroorotate + Sulfur-Acceptors <=> 2 H+ + Orotate + Donor-H2
  18073, rxn49185; Rhea 18073, 18074, 18075, 18076; not balanced as written (CI:2)
NAD + L-arginyl-[dinitrogen reductase] <=> H+ + Nicotinamide + N(omega)-alpha-(ADP-D-ribosyl)-L-arginyl-[dinitrogen reductase]
  18077, rxn49186; Rhea 18077, 18078, 18079, 18080; not balanced as written (CPDFORMERROR)
H2O + L-Arginyl-protein <=> NH3 + L-citrullyl-[protein]
  18089, rxn49187; Rhea 18089, 18090, 18091, 18092; not balanced as written (CPDFORMERROR)
H2O + S-Alkyl-L-cysteine <=> NH3 + Pyruvate + Thiol
  18121, rxn49188; Rhea 18121, 18122, 18123, 18124, 22424, 22425
H2O + D-Amino acid + Sulfur-Acceptors <=> NH3 + 2 H+ + Donor-H2 + a 2-oxocarboxylate
  18125, rxn49189; Rhea 18125, 18126, 18127, 18128; not balanced as written (CI:2)
H2O + NADP + Ketoaldehyde <=> NADPH + 2 H+ + a 2-oxocarboxylate
  18129, rxn49190; Rhea 18129, 18130, 18131, 18132
NAD + a 2,3-saturated acyl-CoA <=> NADH + H+ + a (2E)-enoyl-CoA
  18177, rxn49191; Rhea 18177, 18178, 18179, 18180
H2O + N(6)-(3-O-phospho-D-ribulosyl)-L-lysyl-[protein] <=> Phosphate + (S)-4,5-dihydroxy-2-oxopentanal + L-lysyl-[protein]
  18193, rxn49192; Rhea 18193, 18194, 18195, 18196; not balanced as written (CPDFORMERROR)
O2 + 2 H+ + Progesterone + Donor-H2 <=> H2O + Sulfur-Acceptors + 11alpha-hydroxyprogesterone
  18205, rxn49193; Rhea 18205, 18206, 18207, 18208; not balanced as written (CI:-2)
CTP + H+ + Glucose-1-phosphate <=> PPi + CDP-D-glucose
  18213, rxn49194; dG'0 0.2 +/- 0.2 kcal/mol (openTECR); Rhea 18213, 18214, 18215, 18216
2-Oxoglutarate + an alkane-alpha,omega-diamine <=> L-Glutamate + an omega-aminoaldehyde
  18217, rxn49195; Rhea 18217, 18218, 18219, 18220; not balanced as written (CPDFORMERROR)
H2O + 1-O-alkyl-2-acetyl-sn-glycerol 3-phosphate <=> Phosphate + 1-Alkyl-2-acetyl-sn-glycerol
  18221, rxn49196; Rhea 18221, 18222, 18223, 18224
H2O + [N-(6-aminohexanoyl)](n) <=> Epsilcapramine + [N-(6-aminohexanoyl)](n-1)
  18225, rxn49197; Rhea 18225, 18226, 18227, 18228; not balanced as written (CPDFORMERROR)
H2O + H+ + an N-acyl-D-aspartate <=> D-Aspartate + a carboxylate
  18285, rxn49198; Rhea 18285, 18286, 18287, 18288
H2O + Phthalylamide <=> Phthalate + Aralkylamine
  18297, rxn49199; Rhea 18297, 18298, 18299, 18300
Acetyl-CoA + Neu5Ac <=> CoA + N-acetyl-4-O-acetylneuraminate
  18305, rxn49200; dG'0 1.5 +/- 0.7 kcal/mol (eQuilibrator); Rhea 18305, 18306, 18307, 18308
H2O + H+ + an N-acyl-D-amino acid <=> D-Amino acid + a carboxylate
  18309, rxn49201; Rhea 18309, 18310, 18311, 18312
ATP + L-Aspartate + tRNA(Asx) <=> PPi + AMP + L-aspartyl-tRNA(Asx)
  18349, rxn49202; Rhea 18349, 18350, 18351, 18352; not balanced as written (CPDFORMERROR)
Dolichyl D-xylosyl phosphate + L-seryl-[protein] <=> H+ + Dolichyl phosphate + 3-O-(beta-D-xylosyl)-L-seryl-[protein]
  18361, rxn49203; Rhea 18361, 18362, 18363, 18364; not balanced as written (CPDFORMERROR)
3 H2O + 2 ATP + Acetone + H2CO3 => 4 Phosphate + 2 AMP + 4 H+ + Acetoacetate
  18385, rxn49204; MetaCyc 6.4.1.6-RXN; Rhea 18385, 18386, 18387, 18388
ATP + L-Glutamate + tRNA(Glx) <=> PPi + AMP + L-glutamyl-tRNA(Glx)
  18397, rxn49205; Rhea 18397, 18398, 18399, 18400; not balanced as written (CPDFORMERROR)
O2 + (E)-4-Hydroxyphenylacetaldehyde-oxime + reduced [NADPH--hemoprotein reductase] <=> 2 H2O + H+ + (S)-4-Hydroxymandelonitrile + oxidized [NADPH--hemoprotein reductase]
  18401, rxn49206; Rhea 18401, 18402, 18403, 18404; not balanced as written (CPDFORMERROR)
H2O + Arsenite + Sulfur-Acceptors <=> 3 H+ + Arsenate + Donor-H2
  18449, rxn49207; Rhea 18449, 18450, 18451, 18452; not balanced as written (CI:2)
D-Ribulose5-phosphate => Formate + H+ + (2S)-2-hydroxy-3-oxobutyl phosphate
  18457, rxn49209; dG'0 -18.7 +/- 0.6 kcal/mol (eQuilibrator); Rhea 18457, 18458, 18459, 18460
L-Glutamine + an acyl-CoA <=> CoA + H+ + N-Acyl-L-glutamine
  18469, rxn49210; Rhea 18469, 18470, 18471, 18472
Acetyl-CoA + 1-O-alkyl-sn-glycero-3-phosphate <=> CoA + 1-O-alkyl-2-acetyl-sn-glycerol 3-phosphate
  18557, rxn49211; Rhea 18557, 18558, 18559, 18560
11 NADPH + S-Adenosyl-L-methionine + 19 H+ + 9 Malonyl-CoA + holo-[lovastatin nonaketide synthase] <=> 6 H2O + 11 NADP + 9 CoA + 9 CO2 + S-Adenosyl-homocysteine + dihydromonacolin L-[lovastatin nonaketide synthase]
  18565, rxn49212; Rhea 18565, 18566, 18567, 18568; not balanced as written (CPDFORMERROR)
ATP + [glutamine synthetase]-L-tyrosine <=> PPi + [glutamine synthetase]-O(4)-(5'-adenylyl)-L-tyrosine
  18589, rxn49213; Rhea 18589, 18590, 18591, 18592; not balanced as written (CPDFORMERROR)
O2 + 2 H+ + 4-Anisic acid + Donor-H2 <=> H2O + Formaldehyde + 4-Hydroxybenzoate + Sulfur-Acceptors
  18613, rxn49214; Rhea 18613, 18614, 18615, 18616; not balanced as written (CI:-2)
H2 + a menaquinone <=> a menaquinol
  18641, rxn49215; Rhea 18641, 18642, 18643, 18644; not balanced as written (CPDFORMERROR)
ATP + L-seryl-[receptor-protein] <=> ADP + H+ + O-phospho-L-seryl-[receptor-protein]
  18673, rxn49216; Rhea 18673, 18674, 18675, 18676; not balanced as written (CPDFORMERROR)
H2O + a 1,2-diacyl-sn-glycero-3-phosphocholine <=> Carboxylic acid + a 2-acyl-sn-glycero-3-phosphocholine
  18689, rxn49217; Rhea 18689, 18690, 18691, 18692
H2O + Penam <=> 6-Aminopenicillanate + a carboxylate
  18693, rxn49218; Rhea 18693, 18694, 18695, 18696
H2O + Taurine + Sulfur-Acceptors <=> NH3 + 2 H+ + Sulfoacetaldehyde + Donor-H2
  18709, rxn49219; Rhea 18709, 18710, 18711, 18712; not balanced as written (CI:2)
ent-8alpha-hydroxylabd-13-en-15-yl diphosphate => PPi + ent-13-epi-manoyl oxide
  18721, rxn49220; Rhea 18721, 18722, 18723, 18724
O2 + 2-Oxoglutarate + 7-deoxycylindrospermopsin => CO2 + Succinate + Cylindrospermopsin
  18757, rxn49221; MetaCyc RXN-20448; Rhea 18757, 18758, 18759, 18760
H2O + a 1,2-diacyl-sn-glycerol <=> Carboxylic acid + H+ + Diacylglycerides
  18761, rxn49222; Rhea 18761, 18762, 18763, 18764; not balanced as written (MI:C:-1/H:-1/O:-1/R:2|CI:1)
an N-acylsphing-4-enine + a 1,2-diacyl-sn-glycero-3-phosphocholine <=> Sphingomyelin + a 1,2-diacyl-sn-glycerol
  18765, rxn49223; Rhea 18765, 18766, 18767, 18768
CoM + methyl-Co(III)-[methylamine-specific corrinoid protein] <=> H+ + Methyl CoM + Co(I)-[methylamine-specific corrinoid protein]
  18773, rxn49224; Rhea 18773, 18774, 18775, 18776; not balanced as written (CPDFORMERROR)
H2O + Gibberellin A12 aldehyde + Sulfur-Acceptors <=> 3 H+ + Gibberellin A12 + Donor-H2
  18785, rxn49225; Rhea 18785, 18786, 18787, 18788; not balanced as written (CI:2)
O2 + a 3'-hydroxy,5'-unsubstituted flavanone + reduced [NADPH--hemoprotein reductase] <=> H2O + H+ + a 3',5'-dihydroxyflavanone + oxidized [NADPH--hemoprotein reductase]
  18797, rxn49226; Rhea 18797, 18798, 18799, 18800; not balanced as written (CPDFORMERROR)
Isopentenyldiphosphate + (cis-prenyl)n-diphosphate <=> PPi + (cis-prenyl)(n+1)-diphosphate
  18801, rxn49227; Rhea 18801, 18802, 18803, 18804; not balanced as written (CPDFORMERROR)
Protein dithiol + [DsbA protein]-disulfide <=> Protein disulfide + [DsbA protein]-dithiol
  18805, rxn49228; Rhea 18805, 18806, 18807, 18808; not balanced as written (CPDFORMERROR)
O2 + a 2'-unsubstituted isoflavone + reduced [NADPH--hemoprotein reductase] <=> H2O + H+ + a 2'-hydroxyisoflavone + oxidized [NADPH--hemoprotein reductase]
  18849, rxn49229; Rhea 18849, 18850, 18851, 18852; not balanced as written (CPDFORMERROR)
NAD + tartrate <=> NADH + H+ + Dihydroxyfumarate
  18853, rxn49230; dG'0 5.3 +/- 0.8 kcal/mol (openTECR); Rhea 18853, 18854, 18855, 18856
O2 + Lithocholate + reduced [NADPH--hemoprotein reductase] <=> H2O + H+ + Murideoxycholic acid + oxidized [NADPH--hemoprotein reductase]
  18857, rxn49231; Rhea 18857, 18858, 18859, 18860; not balanced as written (CPDFORMERROR)
S-Adenosyl-L-methionine + a 5-hydroxyfurocoumarin <=> S-Adenosyl-homocysteine + 5-Methoxyfurocoumarins
  18861, rxn49232; Rhea 18861, 18862, 18863, 18864
Isobutyryl-CoA + (R)-N(6)-dihydrolipoyl-L-lysyl-[protein] <=> CoA + (R)-N(6)-(S(8)-2-methylpropanoyldihydrolipoyl)-L-lysyl-[protein]
  18865, rxn49233; Rhea 18865, 18866, 18867, 18868; not balanced as written (CPDFORMERROR)
I- + 3,3',5'-Triiodo-L-thyronine + Sulfur-Acceptors <=> H+ + T4 + Donor-H2
  18897, rxn49234; Rhea 18897, 18898, 18899, 18900; not balanced as written (CI:2)
CMP-N-acetylneuraminate + a neolactoside nLc4Cer(d18:1(4E)) <=> CMP + H+ + Neu5Ac-alpha2->3Gal-beta1->4GlcNAc-beta1->3Gal-beta1->4Glc-beta1- >1'Cer
  18913, rxn49235; Rhea 18913, 18914, 18915, 18916
O2 + H+ + Thiophene-2-carbonyl-CoA + Donor-H2 <=> H2O + 5-Hydroxythiophene-2-carbonyl-CoA + Sulfur-Acceptors
  18929, rxn49236; Rhea 18929, 18930, 18931, 18932; not balanced as written (CI:-2)
(24R,25R)-3alpha,7alpha,12alpha,24-Tetrahydroxy-5beta-cholestan-26- oyl-CoA <=> H2O + (24E)-3alpha,7alpha,12alpha-trihydroxy-5beta-cholest-24-en-26-oyl-CoA
  18933, rxn49237; dG'0 -0.2 +/- 0.5 kcal/mol (eQuilibrator); Rhea 18933, 18934, 18935, 18936
H2O + H+ + N-Acyl-L-homoserine lactone <=> L-Homoserine lactone + a carboxylate
  18937, rxn49238; Rhea 18937, 18938, 18939, 18940
O2 + 2-Oxoglutarate + L-prolyl-[collagen] <=> CO2 + Succinate + trans-4-hydroxy-L-prolyl-[collagen]
  18945, rxn49239; Rhea 18945, 18946, 18947, 18948; not balanced as written (CPDFORMERROR)
O2 + Taxa-4(20),11(12)-dien-5alpha-ol + reduced [NADPH--hemoprotein reductase] <=> H2O + H+ + Taxa-4(20),11(12)-dien-5alpha,13alpha-diol + oxidized [NADPH--hemoprotein reductase]
  18949, rxn49240; Rhea 18949, 18950, 18951, 18952; not balanced as written (CPDFORMERROR)
NADP + 7,8-Dihydrobiopterin <=> NADPH + H+ + sepiapterin
  18953, rxn49241; Rhea 18953, 18954, 18955, 18956
O2 + (+)-Limonene + reduced [NADPH--hemoprotein reductase] <=> H2O + H+ + (+)-trans-Carveol + oxidized [NADPH--hemoprotein reductase]
  18957, rxn49242; Rhea 18957, 18958, 18959, 18960; not balanced as written (CPDFORMERROR)
D-Allose + L-lysyl-[protein] <=> H2O + N(6)-(D-psicosyl)-L-lysyl-[protein]
  18961, rxn49243; Rhea 18961, 18962, 18963, 18964; not balanced as written (CPDFORMERROR)
Carboxylic acid + H+ + Sulfur-Acceptors <=> CO2 + RH
  18969, rxn49244; Rhea 18969, 18970, 18971, 18972; not balanced as written (MI:H:-2/R:-1|CI:-1)
Glycerol-3-phosphate + a_quinone <=> Glycerone-phosphate + a quinol
  18977, rxn49245; Rhea 18977, 18978, 18979, 18980
H2O + a 3-acylpyruvate <=> Pyruvate + a carboxylate
  19009, rxn49246; Rhea 19009, 19010, 19011, 19012
an N-acyl-D-glucosamine <=> an N-acyl-D-mannosamine
  19033, rxn49247; Rhea 19033, 19034, 19035, 19036
H2O + an epoxide <=> glycols
  19037, rxn49248; Rhea 19037, 19038, 19039, 19040
O2 + 26-Hydroxycholesterol + reduced [NADPH--hemoprotein reductase] <=> H2O + H+ + 7alpha,27-Dihydroxycholesterol + oxidized [NADPH--hemoprotein reductase]
  19041, rxn49249; Rhea 19041, 19042, 19043, 19044; not balanced as written (CPDFORMERROR)
H2O + 5,10-Methenyltetrahydromethanopterin <=> H+ + N(5)-formyl-5,6,7,8-tetrahydromethanopterin
  19053, rxn49250; Rhea 19053, 19054, 19055, 19056
2 GSH + a hydroperoxy polyunsaturated fatty acid <=> H2O + Oxidized glutathione + a hydroxy polyunsaturated fatty acid
  19057, rxn49251; Rhea 19057, 19058, 19059, 19060
ATP + L-seryl-[I-kappa-B protein] <=> ADP + H+ + O-phospho-L-seryl-[I-kappa-B protein]
  19073, rxn49252; Rhea 19073, 19074, 19075, 19076; not balanced as written (CPDFORMERROR)
H2O + N(6)-(3-O-phospho-D-psicosyl)-L-lysyl-[protein] <=> Phosphate + 3-deoxyglucosone + L-lysyl-[protein]
  19077, rxn49253; Rhea 19077, 19078, 19079, 19080; not balanced as written (CPDFORMERROR)
H2O + 1-Haloalkane <=> H+ + 1-Alcohol + Sulfur-Acceptors
  19081, rxn49254; Rhea 19081, 19082, 19083, 19084; not balanced as written (CI:1)
2-Oxoglutarate + dTDP-4-amino-4,6-dideoxy-D-glucose <=> L-Glutamate + dTDP-4-oxo-6-deoxy-D-glucose
  19085, rxn49255; dG'0 -0.4 +/- 0.0 kcal/mol (openTECR); Rhea 19085, 19086, 19087, 19088
2 H+ + Siroheme <=> 2 CO2 + 12,18-didecarboxysiroheme
  19093, rxn49256; Rhea 19093, 19094, 19095, 19096
H2O + Heptadecatrienal + Sulfur-Acceptors <=> 3 H+ + Heptadecatrienoic acid + Donor-H2
  19113, rxn49257; Rhea 19113, 19114, 19115, 19116; not balanced as written (CI:2)
O2 + 2 L-Ascorbate + Dopamine => H2O + 2 H+ + Arterenol + 2 Ascorbate radical
  19117, rxn49258; MetaCyc DOPAMINE-BETA-MONOOXYGENASE-RXN; Rhea 19117, 19118, 19119, 19120
O2 + 2 H+ + Estradiol + Donor-H2 <=> H2O + 6beta-Hydroxyestradiol-17beta + Sulfur-Acceptors
  19137, rxn49260; Rhea 19137, 19138, 19139, 19140; not balanced as written (CI:-2)
NAD + L-Arginyl-protein <=> H+ + Nicotinamide + N(omega)-(ADP-D-ribosyl)-L-arginyl-[protein]
  19149, rxn49261; Rhea 19149, 19150, 19151, 19152; not balanced as written (CPDFORMERROR)
Pyruvate + H+ + (R)-N(6)-lipoyl-L-lysyl-[dihydrolipoyllysine-residue acetyltransferase] <=> CO2 + (R)-N(6)-(S(8)-acetyldihydrolipoyl)-L-lysyl-[dihydrolipoyllysine-residue acetyltransferase]
  19189, rxn49262; Rhea 19189, 19190, 19191, 19192; not balanced as written (CPDFORMERROR)
13,14-Dihydroretinol + Sulfur-Acceptors <=> 2 H+ + Retinol + Donor-H2
  19193, rxn49263; Rhea 19193, 19194, 19195, 19196; not balanced as written (CI:2)
Acetyl-CoA + S-Alkyl-L-cysteine <=> CoA + H+ + an N-acetyl-L-cysteine-S-conjugate
  19213, rxn49264; Rhea 19213, 19214, 19215, 19216
S-Adenosyl-L-methionine + Reduced flavodoxin + glycyl-[formate C-acetyltransferase] <=> L-Methionine + H+ + 5'-Deoxyadenosine + glycin-2-yl radical-[formate C-acetyltransferase] + semiquinone [flavodoxin]
  19225, rxn49265; Rhea 19225, 19226, 19227, 19228; not balanced as written (CPDFORMERROR)
NADP + PPi + AMP + RCHO <=> ATP + NADPH + Carboxylic acid
  19229, rxn49266; Rhea 19229, 19230, 19231, 19232
H2O + S-hexadecanoyl-L-cysteinyl-[protein] <=> H+ + Palmitate + L-cysteinyl-[protein]
  19233, rxn49267; Rhea 19233, 19234, 19235, 19236; not balanced as written (CPDFORMERROR)
O2 + Kaurenic acid + reduced [NADPH--hemoprotein reductase] <=> H2O + H+ + (-)-Kaur-16-en-7beta-ol-19-oic acid + oxidized [NADPH--hemoprotein reductase]
  19241, rxn49268; Rhea 19241, 19242, 19243, 19244; not balanced as written (CPDFORMERROR)
H2O + Sphingomyelin <=> H+ + Phosphocholine + an N-acylsphing-4-enine
  19253, rxn49269; Rhea 19253, 19254, 19255, 19256
NADP + Secondary alcohol <=> NADPH + H+ + a ketone
  19257, rxn49270; Rhea 19257, 19258, 19259, 19260
H2O + Phosphoenolpyruvate + N-acetyl-D-mannosamine => Phosphate + Neu5Ac
  19273, rxn49271; dG'0 -15.9 +/- 0.4 kcal/mol (eQuilibrator); Rhea 19273, 19274, 19275, 19276
O2 + Marmesin + reduced [NADPH--hemoprotein reductase] <=> 2 H2O + H+ + Acetone + Ficusin + oxidized [NADPH--hemoprotein reductase]
  19281, rxn49272; Rhea 19281, 19282, 19283, 19284; not balanced as written (CPDFORMERROR)
a 1,2-diacyl-sn-glycero-3-phosphocholine + di-trans,poly-cis-dolichol <=> Acyldolichol + a 1-acyl-sn-glycero-3-phosphocholine
  19285, rxn49273; Rhea 19285, 19286, 19287, 19288; not balanced as written (CPDFORMERROR)
ATP + Diacylglycerides <=> ADP + H+ + monoacyl-sn-glycero-3-phosphate
  19293, rxn49274; Rhea 19293, 19294, 19295, 19296; not balanced as written (MI:H:1/R:-1)
O2 + 2 H+ + Octane + 2 Reduced rubredoxin <=> H2O + 1-Octanol + 2 Oxidized rubredoxin
  19341, rxn49275; Rhea 19341, 19342, 19343, 19344; not balanced as written (CPDFORMERROR)
NADPH + O2 + H+ + Stachydrine <=> H2O + NADP + Formaldehyde + monomethyl proline
  19357, rxn49276; Rhea 19357, 19358, 19359, 19360
S-Adenosyl-L-methionine + L-histidyl-[protein] <=> S-Adenosyl-homocysteine + H+ + N(tele)-methyl-L-histidyl-[protein]
  19369, rxn49277; Rhea 19369, 19370, 19371, 19372; not balanced as written (CPDFORMERROR)
H+ + (S)-oxalosuccinate => CO2 + 2-Oxoglutarate
  19381, rxn49278; dG'0 -3.1 +/- 1.2 kcal/mol (Group contribution); Rhea 19381, 19382, 19383, 19384
ATP + CoA + Ferulate <=> ADP + Phosphate + Feruloyl-CoA
  19389, rxn49279; dG'0 0.7 +/- 0.4 kcal/mol (eQuilibrator); Rhea 19389, 19390, 19391, 19392
ATP + 3-O-(beta-D-galactosyl-(1->3)-beta-D-galactosyl-(1->4)-beta-D-xylosyl)-L-seryl-[protein] <=> ADP + H+ + 3-O-(beta-D-galactosyl-(1->3)-beta-D-galactosyl-(1->4)-beta-D-2-O-phosphoxylosyl)-L-seryl-[protein]
  19461, rxn49280; Rhea 19461, 19462, 19463, 19464; not balanced as written (CPDFORMERROR)
DBTO2 + FMN-N(5)-peroxide <=> H+ + 2'-Hydroxybiphenyl-2-sulfinate + FMN-N(5)-oxide
  19489, rxn49281; MetaCyc RXN-623; Rhea 19489, 19490, 19491, 19492
UDP-L-arabinose + Indole-3-acetyl-myo-inositol <=> UDP + H+ + (indol-3-yl)acetyl-myo-inositol 3-L-arabinoside
  19505, rxn49282; dG'0 -1.3 +/- 0.5 kcal/mol (eQuilibrator); Rhea 19505, 19506, 19507, 19508
UDP-glucose + Isovitexin => UDP + 3 H+ + isovitexin 2''-O-beta-D-glucoside
  19529, rxn49283; Rhea 19529, 19530, 19531, 19532
O2 + 2 H+ + Donor-H2 + pregna-4,9(11)-diene-3,20-dione <=> H2O + 9,11alpha-Epoxypregn-4-ene-3,20-dione + Sulfur-Acceptors
  19557, rxn49284; Rhea 19557, 19558, 19559, 19560; not balanced as written (CI:-2)
H2O + Geranyldiphosphate => PPi + sabinene hydrate
  19565, rxn49285; Rhea 19565, 19566, 19567, 19568
S-Adenosyl-L-methionine + 5-aminomethyl-2-thiouridine(34) in tRNA <=> S-Adenosyl-homocysteine + H+ + 5-methylaminomethyl-2-thiouridine(34) in tRNA
  19569, rxn49286; Rhea 19569, 19570, 19571, 19572; not balanced as written (CPDFORMERROR)
S-Adenosyl-L-methionine + N6-Dimethylallyladenine <=> 5-Methylthioadenosine + discadenine
  19581, rxn49287; Rhea 19581, 19582, 19583, 19584
H2O + a chlorophyll <=> H+ + Phytol + a chlorophyllide
  19605, rxn49288; Rhea 19605, 19606, 19607, 19608
4 S-Adenosyl-L-methionine + adenosine(1518)/adenosine(1519) in 16S rRNA <=> 4 S-Adenosyl-homocysteine + 4 H+ + N(6)-dimethyladenosine(1518)/N(6)-dimethyladenosine(1519) in 16S rRNA
  19609, rxn49289; Rhea 19609, 19610, 19611, 19612; not balanced as written (CPDFORMERROR)
S-Adenosyl-L-methionine + a 5'-end (N(7)-methyl 5'-triphosphoguanosine)-(purine-ribonucleoside) in mRNA <=> S-Adenosyl-homocysteine + H+ + a 5'-end (N(7)-methyl 5'-triphosphoguanosine)-(2'-O-methyl-purine-ribonucleoside) in mRNA
  19617, rxn49290; Rhea 19617, 19618, 19619, 19620; not balanced as written (CPDFORMERROR)
H2O + 2',3'-Cyclic nucleotide <=> H+ + 3'-Ribonucleotide
  19621, rxn49291; Rhea 19621, 19622, 19623, 19624